Ropivacaine Drug Metabolism Action Pathway (SMP0142756, PW144424)

Organism: Homo sapiens
Category: Metabolite Pathway / Drug Action

Compounds and other labels in the diagram:
Ropivacaine